Relations of Homo sapiens ECH1 in Comparative Toxicogenomics Database, through Pathway Commons
Gene-to-gene relations here were derived automatically, often by joining two papers through a shared chemical. They need not mean that one gene acts on the other.

ECH1 has its expression controlled by PPARD [PMID 16197558]; TGFB1 [PMID 30165855].
ECH1 is affected by 17beta-estradiol [PMID 30165855]; 2,2',4,4'-Tetrabromodiphenyl ether [PMID 16603574, 31675489]; 2,2',5,5'-tetrachlorobiphenyl [PMID 36804509]; 2,4,6-tribromophenol [PMID 31675489]; 2,4-dibromophenyl 2,4,6-tribromophenyl ether [PMID 31675489]; 3,3',5,5'-tetrabromobisphenol A [PMID 31675489]; 4,4'-sulfonyldiphenol [PMID 34186270]; Arsenic Trioxide [PMID 19364129]; Bisphenol B [PMID 34186270]; Dasatinib [PMID 20579391]; FR900359 [PMID 37730182]; GW 4064 [PMID 30611723]; GW 501516 [PMID 16197558]; GW 7647 [PMID 30611723]; Lactic Acid [PMID 30851411]; Muraglitazar [PMID 24534255]; Resveratrol [PMID 24802182]; Rosiglitazone [PMID 24534255]; Tesaglitazar [PMID 24534255]; acrolein [PMID 32699268]; alpha-pinene [PMID 32699268]; benzo[a]pyrene [PMID 27901495, 33278487]; bisphenol A [PMID 16603574, 21786754, 25181051, 29275510, 30248606, 30816183 and 5 more]; bisphenol F [PMID 34186270]; cobalt dichloride [PMID 19320972, 24386269].
ECH1 is affected by copper(II) sulfate [PMID 19549813]; cyclosporin A [PMID 19770486, 20106945, 23830897, 25562108, 27989131]; decabromodiphenyl ether [PMID 31675489]; disodium selenite [PMID 18175754]; doxorubicin [PMID 26873546, 29803840]; ethanol [PMID 29432896]; farnesol [PMID 30611723]; genistein [PMID 19371625]; isotretinoin [PMID 20436886]; ivermectin [PMID 32959892]; methotrexate [PMID 17400583]; oleic acid [PMID 24534255, 30611723]; ozone [PMID 32699268]; paracetamol [PMID 18346771, 25704631, 29067470, 33387578]; sodium arsenite [PMID 33939924]; sunitinib [PMID 31533062]; testosterone [PMID 33359661]; thapsigargin [PMID 22378314]; troglitazone [PMID 24534255]; tunicamycin [PMID 22378314, 29453283]; urethane [PMID 28818685]; valproic acid [PMID 17963808, 23179753, 24535564, 25192806, 25979313, 27188386 and 2 more]; volatile organic compound [PMID 32699268]; vorinostat [PMID 17593366, 20543569]; zearalenone [PMID 19371625].
ECH1 is in a complex with CAPRIN1.